MNXR167648: reaction in the MetaNetX namespace

Reaction: (3R)-hydroxy-(21Z,24Z,27Z,30Z,33Z)-hexatriacontapentaenoyl-CoA + NADP(+) = 3-oxo-(21Z,24Z,27Z,30Z,33Z)-hexatriacontapentaenoyl-CoA + H(+) + NADPH
Mass and charge balanced.
Compounds:
- (3R)-hydroxy-(21Z,24Z,27Z,30Z,33Z)-hexatriacontapentaenoyl-CoA (MNXM146007; chebi:76477), C57H92N7O18P3S, charge -4, SMILES CC/C=C\C/C=C\C/C=C\C/C=C\C/C=C\CCCCCCCCCCCCCCCCC[C@@H](O)CC(=O)SCCNC(=O)CCNC(=O)[C@H](O)C(C)(C)COP(=O)([O-])OP(=O)([O-])OC[C@H]1O[C@@H](N2C=NC3=C2N=CN=C3N)[C@H](O)[C@@H]1OP(=O)([O-])[O-]
- NADP(+) (MNXM5; chebi:58349), C21H25N7O17P3, charge -3, SMILES NC(=O)C1=CC=C[N+]([C@@H]2O[C@H](COP(=O)([O-])OP(=O)([O-])OC[C@H]3O[C@@H](N4C=NC5=C4N=CN=C5N)[C@H](OP(=O)([O-])[O-])[C@@H]3O)[C@@H](O)[C@H]2O)=C1
- 3-oxo-(21Z,24Z,27Z,30Z,33Z)-hexatriacontapentaenoyl-CoA (MNXM146100; chebi:74261), C57H90N7O18P3S, charge -4, SMILES CC/C=C\C/C=C\C/C=C\C/C=C\C/C=C\CCCCCCCCCCCCCCCCCC(=O)CC(=O)SCCNC(=O)CCNC(=O)[C@H](O)C(C)(C)COP(=O)([O-])OP(=O)([O-])OC[C@H]1O[C@@H](N2C=NC3=C2N=CN=C3N)[C@H](O)[C@@H]1OP(=O)([O-])[O-]
- H(+) (MNXM1; mnx:PROTON), H, charge 1, SMILES [H+]
- NADPH (MNXM738702; chebi:57783), C21H26N7O17P3, charge -4, SMILES NC(=O)C1=CN([C@@H]2O[C@H](COP(=O)([O-])OP(=O)([O-])OC[C@H]3O[C@@H](N4C=NC5=C4N=CN=C5N)[C@H](OP(=O)([O-])[O-])[C@@H]3O)[C@@H](O)[C@H]2O)C=CC1

The same reaction in each source database:
- Rhea 39543: 3-oxo-(21Z,24Z,27Z,30Z,33Z)-hexatriacontapentaenoyl-CoA + NADPH + H(+) = (3R)-hydroxy-(21Z,24Z,27Z,30Z,33Z)-hexatriacontapentaenoyl-CoA + NADP(+)
